Organism: Homo sapiens
Source: PhosphoSitePlus regulatory sites

Modified sites with a known effect (3):
- T30 phosphorylation: QPLRARKtAELLVVK | function: intracellular localization | process: endocytosis, inhibited | note: transport, surface trafficking; reduced surface expression in T30A mutatnt | PMID 21498515; 28017803
- T258 phosphorylation: SLWKGVKtSGKVVWI | domain SNF | function: receptor internalization, induced; intracellular localization; activity, inhibited | note: Raft-rich membrane domains serve as transit cargos for transporter internalization.; effect observed in T258, S259 double mutant | PMID 16740633; 23979140
- S259 phosphorylation: LWKGVKTsGKVVWIT | domain SNF | function: receptor internalization, induced; intracellular localization; activity, inhibited | note: Raft-rich membrane domains serve as transit cargos for transporter internalization.; effect observed in T258, S259 double mutant | PMID 16740633; 23979140

Protein: SLC6A2 (solute carrier family 6 member 2)
Protein type: Membrane protein, integral; Membrane protein, multi-pass; Transporter; Transporter, SLC family
UniProt: P23975
